THJ-018
Homo sapiens, Comparative Toxicogenomics Database, MeSH C000722913

THJ-018 affects the expression of mRNA:
- CNR2, MAP2 (PMID 32733202)

THJ-018 results in increased cleavage of protein:
- CASP3 (PMID 32733202)

THJ-018 results in increased expression of protein:
- GFAP (PMID 32733202)

Effects on cell and tissue processes:
- THJ-018 results in increased apoptotic process, in Pluripotent Stem Cells, Cells, Cultured, Neurons (PMID 32733202)
- [THJ-018 results in increased apoptotic process] which results in increased cleavage of CASP3 protein, in Pluripotent Stem Cells, Cells, Cultured, Neurons (PMID 32733202)
- THJ-018 affects the reaction [[Histamine results in increased calcium channel activity] which results in increased abundance of Calcium], in Pluripotent Stem Cells, Cells, Cultured, Neurons, Cytosol (PMID 32733202)
- THJ-018 affects the reaction [[Potassium Chloride results in increased calcium channel activity] which results in increased abundance of Calcium], in Pluripotent Stem Cells, Cells, Cultured, Neurons, Cytosol (PMID 32733202)
